MNXR111158: spheroidene,reduced-ferredoxin:oxygen oxidoreductase (spheroiden-2-one-forming)

Reaction: 4 a reduced ferredoxin [iron-sulfur] cluster + 4 H(+) + spheroidene + 2 O2 = 4 an oxidized ferredoxin [iron-sulfur] cluster + spheroiden-2-one + 3 H2O
Mass and charge balanced.
EC numbers: 1.14.15.9 (spheroidene monooxygenase)

The same reaction in each source database:
- KEGG R07537 (spheroidene,reduced-ferredoxin:oxygen oxidoreductase (spheroiden-2-one-forming)): Spheroidene + 2 Oxygen + 4 Reduced ferredoxin + 4 H+ <=> Spheroidenone + 3 H2O + 4 Oxidized ferredoxin
- MetaCyc RXN-10670: spheroidene + 2 dioxygen + 4 a reduced ferredoxin [iron-sulfur] cluster + 4 H+ => spheroiden-2-one + 3 H2O + 4 an oxidized ferredoxin [iron-sulfur] cluster
